Cxcl5 (MGI:MGI:1096868)
Organism: Mus musculus
Type: Gene Ontology causal activity model

Annotated activities:
- Cxcl5 acts causally upstream of or within regulation of chemokine production [mutant phenotype: PMID 20643340]
- Cxcl5 acts causally upstream of or within regulation of neutrophil mediated killing of gram-negative bacterium [mutant phenotype: PMID 20643340]
- Cxcl5 acts causally upstream of or within leukocyte homeostasis [mutant phenotype: PMID 20643340]
- Cxcl5 acts causally upstream of or within response to lipopolysaccharide [mutant phenotype: PMID 20643340]